Variant: CACNA1D gain-of-function mutation
KEGG variant 776v1, Homo sapiens
Type: Gain of function
Gene: CACNA1D  calcium voltage-gated channel subunit alpha1 D

## Variations
mutations; OmimVar: 114206

## Networks
Renin-angiotensin-aldosterone signaling (nt06316)
Calcium signaling (nt06528)

## Diseases
Primary aldosteronism (H01603)

## References
Scholl UI et al. Somatic and germline CACNA1D calcium channel mutations in aldosterone-producing adenomas and primary aldosteronism. Nat Genet 45:1050-4 (2013) doi:10.1038/ng.2695
Dutta RK et al. Genetics of primary hyperaldosteronism. Endocr Relat Cancer 23:R437-54 (2016) doi:10.1530/ERC-16-0055
Al-Salameh A et al. Overview of the genetic determinants of primary aldosteronism. Appl Clin Genet 7:67-79 (2014) doi:10.2147/TACG.S45620
Chen L et al. Ventricular voltage-gated ion channels: Detection, characteristics, mechanisms, and drug safety evaluation. Clin Transl Med 11:e530 (2021) doi:10.1002/ctm2.530
